4,4'-Diaponeurosporenic acid (cpd14867) in ModelSEED biochemistry

formula C30H39O2, charge -1, mass 431.0; SMILES CC(C)=CCC/C(C)=C/C=C/C(C)=C/C=C/C=C(C)/C=C/C=C(C)/C=C/C=C(\C)C(=O)[O-]; InChIKey NXJSQJIGCCIMAE-ORIYTCASSA-M

Synonyms: (2E,4E,6E,8E,10E,12E,14E,16E,18E)-2,6,10,15,19,23-hexamethyltetracosa-2,4,6,8,10,12,14,16,18,22-decaenoate; 4,4'-diaponeurosporenoate; 4,4'-diaponeurosporenoic acid

KEGG C16146; MetaCyc CPD-9913; ChEBI 79064

Formed in:
- 4,4'-Diaponeurosporene => 4,4'-Diaponeurosporenic acid (rxn07469, EC 1.14.99.44)
- O2 + AH2 + 4,4'-Diaponeurosporen-4-al <=> H2O + A + 4,4'-Diaponeurosporenic acid (rxn16576, EC 1.14.99.44)
- H2O + NAD + 4,4'-Diaponeurosporen-4-al => NADH + 2 H+ + 4,4'-Diaponeurosporenic acid (rxn25490, EC 1.1.1.-, 1.2.1.M7)
- 3 O2 + 3 AH2 + 4,4'-Diaponeurosporene <=> 4 H2O + 3 A + 4,4'-Diaponeurosporenic acid (rxn39848)
Consumed in:
- 4,4'-Diaponeurosporenic acid => Glycosyl-4,4'-diaponeurosporenoate (rxn07470, EC 2.4.1.-)
- H+ + 4,4'-Diaponeurosporenic acid + NDP-glucoses <=> Glycosyl-4,4'-diaponeurosporenoate + Nucleoside-Diphosphates (rxn25491, EC 2.4.1.M33)